poc1b (ZFIN:ZDB-GENE-031118-54)
GO-CAM causal activity model. Organism: Danio rerio.

Annotated activities:
- poc1b acts causally upstream of or within retina layer formation [mutant phenotype: PMID 26188096]
- poc1b acts causally upstream of or within optokinetic behavior [mutant phenotype: PMID 26188096]
- poc1b acts causally upstream of or within epithelial cilium movement involved in determination of left/right asymmetry [mutant phenotype: PMID 20008567]
- poc1b acts causally upstream of or within heart development [mutant phenotype: PMID 26188096]
- poc1b acts causally upstream of or within renal system process [mutant phenotype: PMID 20008567]
- poc1b acts causally upstream of or within cilium assembly [mutant phenotype: PMID 20008567]